A biochemical reaction

Equation:
(S)-Limonene + Oxygen + [Reduced NADPH---hemoprotein reductase] <=> (-)-trans-Carveol + [Oxidized NADPH---hemoprotein reductase] + H2O

Compounds:
H2O (C00001, H2O)
Oxygen (C00007, O2)
(S)-Limonene (C00521, C10H16)
(-)-trans-Carveol (C00964, C10H16O)
[Reduced NADPH---hemoprotein reductase] (C03024)
[Oxidized NADPH---hemoprotein reductase] (C03161)

Substrate-product pairs:
(S)-Limonene / (-)-trans-Carveol (RC00723)

Pathways:
Monoterpenoid biosynthesis (map00902)
Limonene degradation (map00903)
Microbial metabolism in diverse environments (map01120)

This reaction is (S)-limonene,[reduced NADPH---hemoprotein reductase]:oxygen oxidoreductase (6-hydroxylating).
KEGG reaction R02468

Enzymes:
(S)-limonene 6-monooxygenase (EC 1.14.14.51)

Orthologs:
(S)-limonene 6-monooxygenase (CYP71D18, K07381)
limonene hydroxylase (K14732)

Cross-references:
RHEA: 17948
